Kinetic measurements of one enzymatic reaction
Mantoniella squamata: violaxanthin de-epoxidase (EC 1.23.5.1). Source: The de-epoxidase and epoxidase reactions of Mantoniella squamata (Prasinophyceae) exhibit different substrate-specific reaction kinetics compared to spinach (PMID 11506368).
  - forward direction; rate law Michaelis-Menten; 29 °C; Km(Antheraxanthin) 6e-06 M, concentration(L-Ascorbate) 0.03 M, rate const. 0.00035 s^-1, concentration(unknown compound) 0.1 mg/ml
  - forward direction
Spinacia oleracea: violaxanthin de-epoxidase (EC 1.23.5.1), VDE1 (Q9SM43). Source: The de-epoxidase and epoxidase reactions of Mantoniella squamata (Prasinophyceae) exhibit different substrate-specific reaction kinetics compared to spinach (PMID 11506368).
  - forward direction; tissue leaf; rate law Michaelis-Menten; 29 °C; Km(Antheraxanthin) 1.6e-06 M, concentration(unknown compound) 0.1 mg/ml, concentration(L-Ascorbate) 0.03 M, rate const. 0.01152 s^-1
  - forward direction; tissue leaf
Triticum aestivum: violaxanthin de-epoxidase (EC 1.23.5.1), WVDE (Q9AU61). Source: A mathematical model describing kinetics of conversion of violaxanthin to zeaxanthin via intermediate antheraxanthin by the xanthophyll cycle enzyme violaxanthin de-epoxidase (PMID 11013111).
  - forward direction; tissue leaf
Triticum aestivum: violaxanthin de-epoxidase (EC 1.23.5.1), WVDE (Q9AU61). Source: Kinetics of violaxanthin de-epoxidation by violaxanthin de- epoxidase, a xanthophyll cycle enzyme, is regulated by membrane fluidity in model lipid bilayers (PMID 12230579).
  - forward direction; tissue leaf; activated by 1,2-Diacyl-3-beta-D-galactosyl-sn-glycerol

Reaction: L-Ascorbate + Antheraxanthin <-> H2O + L-Dehydroascorbate + Zeaxanthin (SABIO-RK)